Chromium (VI)
KEGG compound C19161
Also called: Chromium ion (6+); Chromium hexavalent ion

Properties
  Formula: Cr
  Exact mass: 51.9405
  Mol weight: 51.9961

Pathways
  Chemical carcinogenesis (map05204)

Classification
  Carcinogens > Group 1: Carcinogenic to humans > Compounds

Cross-references
  CAS: 18540-29-9
  PubChem: 124489833
  ChEBI: 33007
